Regulator: HOXB13 (homeobox B13)
Species: Homo sapiens
Database: CollecTRI2
Regulator class: DNA-binding transcription factor
Content: signed links from curated resources and from text mining of abstracts (ExTRI2); counts in brackets are statements of an increase or a decrease

Activated targets (18):
- AURKA (aurora kinase A): ExTRI2; PMID 32885168
- IGF1R (insulin like growth factor 1 receptor): ExTRI2 (2 up, 0 down); PMID 33894267
- TNF (tumor necrosis factor): ExTRI2; PMID 19759546
- EZH2 (enhancer of zeste 2 polycomb repressive complex 2 subunit): ExTRI2; PMID 31037158
- CCNB1 (cyclin B1): ExTRI2; PMID 37806842
- AKT1 (AKT serine/threonine kinase 1): ExTRI2; PMID 36179794
- TNK2 (tyrosine kinase non receptor 2): ExTRI2; PMID 35849143
- MMP2 (matrix metallopeptidase 2): ExTRI2; PMID 36179794
- FOLH1 (folate hydrolase 1): ExTRI2; PMID 38104015, 37038004, 35849143
- IL6 (interleukin 6): ExTRI2, NTNU Curated (4 up, 0 down); PMID 23832664, 29471853
- MTOR (mechanistic target of rapamycin kinase): ExTRI2; PMID 36179794
- RFX6 (regulatory factor X6): ExTRI2, NTNU Curated (4 up, 0 down); PMID 24390282, 24473320, 37550764
- SNAI2 (snail family transcriptional repressor 2): ExTRI2 (3 up, 0 down); PMID 31037158, 25944620
- AURKB (aurora kinase B): ExTRI2; PMID 32885168
- OSM (oncostatin M): ExTRI2; PMID 31878059
- ABCG1 (ATP binding cassette subfamily G member 1): ExTRI2; PMID 31037158
- VEGFA (vascular endothelial growth factor A): ExTRI2; PMID 35849143
- HOXC-AS3 (HOXC cluster antisense RNA 3): ExTRI2; PMID 31062400

Repressed targets (16):
- AR (androgen receptor): ExTRI2, SIGNOR (2 up, 7 down); PMID 15604291, 21267402, 32094298, 35849143, 35550030, 35468964, 26457646
- CCND1 (cyclin D1): ExTRI2, GOA (0 up, 5 down); PMID 15126340, 24325868
- CDKN1A (cyclin dependent kinase inhibitor 1A): ExTRI2 (0 up, 5 down); PMID 26781690, 26709644
- ESR1 (estrogen receptor 1): ExTRI2, NTNU Curated (0 up, 6 down); PMID 23832664, 27018308
- FASN (fatty acid synthase): ExTRI2; PMID 35468964, 38112617
- HSPB8 (heat shock protein family B (small) member 8): ExTRI2 (0 up, 2 down); PMID 31273254, 32885168
- JUN (Jun proto-oncogene, AP-1 transcription factor subunit): ExTRI2; PMID 26781690
- KLK3 (kallikrein related peptidase 3): ExTRI2, NTNU Curated (0 up, 3 down); PMID 15604291, 21267402
- MAPK8 (mitogen-activated protein kinase 8): ExTRI2; PMID 26781690
- MMP9 (matrix metallopeptidase 9): ExTRI2; PMID 24898171
- MYC (MYC proto-oncogene, bHLH transcription factor): ExTRI2, GEREDB (1 up, 5 down); PMID 15126340, 15928669, 37806842, 31815008
- SPDEF (SAM pointed domain containing ETS transcription factor): ExTRI2 (0 up, 3 down); PMID 24898171
- TCF4 (transcription factor 4): ExTRI2, TRRUST, SIGNOR, GEREDB, DoRothEA_A (0 up, 8 down); PMID 15928669, 15126340
- TCF7L2 (transcription factor 7 like 2): ExTRI2 (0 up, 2 down); PMID 15126340, 15928669
- TEAD4 (TEA domain transcription factor 4): ExTRI2; PMID 34396425
- VGLL4 (vestigial like family member 4): ExTRI2 (2 up, 1 down); PMID 34396425

Targets with no sign in the literature, given a positive sign by the database's default rules (18):
- CDC25B (cell division cycle 25B): ExTRI2; PMID 35878427
- PRAC1 (PRAC1 small nuclear protein): ExTRI2; PMID 11340635
- DCN (decorin): ExTRI2; PMID 32553107
- CCL2 (C-C motif chemokine ligand 2): ExTRI2; PMID 33514011
- IBSP (integrin binding sialoprotein): ExTRI2; PMID 33514011
- SMTN (smoothelin): ExTRI2; PMID 34414456
- CDC25A (cell division cycle 25A): ExTRI2; PMID 35878427
- ACTG2 (actin gamma 2, smooth muscle): ExTRI2; PMID 34414456
- BRCA1 (BRCA1 DNA repair associated): ExTRI2; PMID 35878427
- BCHE (butyrylcholinesterase): ExTRI2; PMID 30560549
- HOXB7 (homeobox B7): ExTRI2; PMID 33315534
- ITGB1 (integrin subunit beta 1): ExTRI2; PMID 33514011
- PCNA (proliferating cell nuclear antigen): ExTRI2; PMID 34414456
- TAGLN (transgelin): ExTRI2; PMID 34414456
- ITGAV (integrin subunit alpha V): ExTRI2; PMID 33514011
- TNFSF10 (TNF superfamily member 10): ExTRI2; PMID 30560549
- PLA2G4F (phospholipase A2 group IVF): ExTRI2; PMID 36181613
- HOXA11 (homeobox A11): ExTRI2; PMID 33514011
